Regulated entity: (6R)-5,10-methylenetetrahydrofolate(2-)
Type: small molecule
Organism: Homo sapiens
Identifier: CHEBI:15636

Curated causal relations that act on it:
- Glycine cleavage system (complex: DLD, GLDC, GCSH, AMT) up-regulates the quantity of (6R)-5,10-methylenetetrahydrofolate(2-) (small molecule) by chemical modification.
  Evidence (PMID 16051266; Homo sapiens): The glycine cleavage system is a mitochondrial multienzyme system composed of four proteins termed P, H, T and L-protein, and catalyzes the reversible oxidation of glycine yielding carbon dioxide, ammonia, 5,10-methylenetetrahydrofolate (5,10-CH2-H4folate), and reduced pyridine nucleotide.
- SHMT1 (Serine hydroxymethyltransferase, cytosolic) up-regulates the quantity of (6R)-5,10-methylenetetrahydrofolate(2-) (small molecule) by chemical modification.
  Evidence (PMID 32439610; Homo sapiens): Serine catabolism initiated by serine hydroxymethyltransferase (SHMT) transfers thegamma-carbon amino acid side chain to THF, forming glycine and 5,10-methylene-THF (me-THF) (Fig. 1). The cytosolic (SHMT1) and mitochondrial (SHMT2) isoforms perform the same reactions.
- SHMT2 (Serine hydroxymethyltransferase, mitochondrial) up-regulates the quantity of (6R)-5,10-methylenetetrahydrofolate(2-) (small molecule) by chemical modification.
  Evidence (PMID 32439610; Homo sapiens): Serine catabolism initiated by serine hydroxymethyltransferase (SHMT) transfers thegamma-carbon amino acid side chain to THF, forming glycine and 5,10-methylene-THF (me-THF) (Fig. 1). The cytosolic (SHMT1) and mitochondrial (SHMT2) isoforms perform the same reactions.
- (6S)-5,6,7,8-tetrahydrofolate(2-) (small molecule) up-regulates the quantity of (6R)-5,10-methylenetetrahydrofolate(2-) (small molecule) as its precursor.
  Evidence (PMID 32439610; Homo sapiens): Serine catabolism initiated by serine hydroxymethyltransferase (SHMT) transfers thegamma-carbon amino acid side chain to THF, forming glycine and 5,10-methylene-THF (me-THF) (Fig. 1). The cytosolic (SHMT1) and mitochondrial (SHMT2) isoforms perform the same reactions.
- glycine (small molecule) up-regulates the quantity of (6R)-5,10-methylenetetrahydrofolate(2-) (small molecule) as its precursor.
  Evidence (PMID 16051266; Homo sapiens): The glycine cleavage system is a mitochondrial multienzyme system composed of four proteins termed P, H, T and L-protein, and catalyzes the reversible oxidation of glycine yielding carbon dioxide, ammonia, 5,10-methylenetetrahydrofolate (5,10-CH2-H4folate), and reduced pyridine nucleotide.
- MTHFR (Methylenetetrahydrofolate reductase (NADPH)) down-regulates the quantity of (6R)-5,10-methylenetetrahydrofolate(2-) (small molecule) by chemical modification.
  Evidence (PMID 10720211; Homo sapiens): Methylenetetrahydrofolate reductase (MTHFR) plays a central role in the folate cycle and contributes to the metabolism of the amino acid homocysteine. It catalyzes the reduction of 5,10-methylenetetrahydrofolate to 5-methyltetrahydrofolate, thus generating the active form of folate required for remethylation of homocysteine to methionine.
- TYMS (Thymidylate synthase) down-regulates the quantity of (6R)-5,10-methylenetetrahydrofolate(2-) (small molecule) by chemical modification.
  Evidence (PMID 21876188; Homo sapiens): In this pathway, 5,10-methyleneTHF, a one-carbon donor, is generated from serine by SHMT and used for the conversion of dUMP to dTMP in a reaction catalyzed by TYMS. The TYMS-catalyzed reaction generates dihydrofolate, which is converted to THF in an NADPH-dependent manner by DHFR.